OptFlux repository model Arabidopsis_core_model: sucrose synthesis
Organism: Arabidopsis thaliana
4 reactions and 6 genes.

reaction | equation | compartment | EC | gene rule | PMID
F6P kinase | ATP + Fructose 6-phosphate -> ADP + H+, proton + Fructose 2,6-bisphosphate | cytosol | 2.7.1.105 | 4*(F2KP [AT1G07110]) | -
F26BP phosphorylase | H2O, water + Fructose 2,6-bisphosphate <-> Orthophosphate + Fructose 6-phosphate | cytosol | 3.1.3.46 | 4*(F2KP [AT1G07110]) | -
S6P synthase | Fructose 6-phosphate + UDP-Glucose -> Sucrose-6-phosphate + Uridine diphosphate | cytosol | 2.4.1.14 | 2*(SPS1F [AT5G20280]) or 4*(SPS1F [AT5G20280]) | -
S6P phosphorylase | H2O, water + Sucrose-6-phosphate -> Orthophosphate + Sucrose | cytosol | 3.1.3.24 | 2*(AT2G35840 or SPP2 [AT3G52340]) | -